T-box(Phe) regulon
Oceanobacillus iheyensis HTE831, RegPrecise 3

Biological process: Amino acid metabolism
Effector: Phe-tRNA
Regulator family: RF00230
Regulog: T-box(Phe) - Bacillales
Regulator type: RNA regulatory element
Size: 2 genes in 1 operons
Method: comparative genomics reconstruction; positions are relative to the first gene's start codon

Regulated operons:
- pheS-pheT. Element: AATACAAGCAATGAA... at -305 (score 88.2). Genes: pheS (OB2131): Phenylalanyl-tRNA synthetase alpha chain (EC 6.1.1.20); pheT (OB2130): Phenylalanyl-tRNA synthetase beta chain (EC 6.1.1.20).
